Curated chemical-gene interactions, Comparative Toxicogenomics Database
Organism: Sus scrofa

The compound results in increased activity of protein:
- FBP1 (PMID 12595529)

Compound: Thallium (MeSH D013793)
